A biosynthetic gene cluster
Organism: Streptomyces peucetius subsp. caesius ATCC 27952 (NCBI taxon 316280)
Biosynthetic class: PKS, Modular type I
Locus: CP022438.1, positions 6395057-6502160. Evidence linking the locus to the compound: Knock-out studies
Annotation: completeness complete, quality questionable.

Genes, in cluster order
- CGZ69_28765 (ATW51243.1): 3-hydroxyacyl-CoA dehydrogenase. predicted role: biosynthetic, additional; domain order ECH
- CGZ69_28770 (ATW51244.1): acetyl-CoA acetyltransferase. predicted role: biosynthetic, additional
- CGZ69_28775 (ATW51245.1): ribonuclease D
- CGZ69_28780 (ATW51246.1): DNA-binding response regulator. predicted role: regulatory
- CGZ69_28785 (ATW51247.1): hypothetical protein
- CGZ69_28790 (ATW51248.1): uroporphyrinogen decarboxylase
- CGZ69_28795 (ATW51249.1): flavoprotein oxidoreductase. predicted role: biosynthetic, additional; domains Pyr_redox_2
- CGZ69_28800 (ATW51250.1): hypothetical protein
- hemG (CGZ69_28805, ATW51251.1): protoporphyrinogen oxidase. predicted role: biosynthetic, additional; domains DAO
- CGZ69_28810 (ATW51252.1): hypothetical protein
- CGZ69_28815 (ATW51253.1): protease. predicted role: biosynthetic, additional; domains PF00561
- CGZ69_28820 (ATW52912.1): TIGR04222 domain-containing membrane protein
- CGZ69_28825 (ATW51254.1): endonuclease. predicted role: biosynthetic; domains DUF692
- CGZ69_28830 (ATW51255.1): hypothetical protein
- CGZ69_28835 (ATW51256.1): ferredoxin. predicted role: other
- CGZ69_28840 (ATW51257.1): cytochrome P450. predicted role: biosynthetic, additional; domains p450
- CGZ69_28845: polyketide synthase. predicted role: biosynthetic; domain order PKS_KS(Hybrid-KS) - PKS_AT - ACP - PKS_KS(Modular-KS) - PKS_AT - PKS_KR - ACP
- CGZ69_28850: polyketide synthase. predicted role: biosynthetic, additional; domain order PKS_Docking_Nterm - PKS_KS(Modular-KS)
- CGZ69_28855 (ATW51258.1): hypothetical protein. predicted role: biosynthetic, additional; domain order ACP - PKS_Docking_Cterm
- CGZ69_28860 (ATW52913.1): polyketide synthase. predicted role: biosynthetic; domain order PKS_Docking_Nterm - PKS_KS(Modular-KS) - PKS_AT - PKS_DH - PKS_KR - ACP - PKS_Docking_Cterm
- CGZ69_28865: polyketide synthase. predicted role: biosynthetic; domain order PKS_KS(Modular-KS) - PKS_AT - PKS_KR - PKS_PP - PKS_KS(Modular-KS) - PKS_AT - PKS_KR - ACP - PKS_KS(Modular-KS) - PKS_AT - PKS_KR - PKS_PP - PKS_KS(Modular-KS) - PKS_AT
- CGZ69_28870: polyketide synthase. predicted role: biosynthetic; domain order PKS_Docking_Nterm - PKS_KS(Modular-KS) - PKS_AT - PKS_KR - PKS_PP
- ccrA (CGZ69_28875, ATW51259.1): crotonyl-CoA carboxylase/reductase. predicted role: biosynthetic, additional; domain order PKS_ER
- CGZ69_28880 (ATW51260.1): cytochrome P450. predicted role: biosynthetic, additional; domains p450
- CGZ69_28885 (ATW51261.1): cholesterol oxidase
- CGZ69_28890 (ATW51262.1): hypothetical protein
- CGZ69_28895 (ATW52914.1): thioesterase. predicted role: biosynthetic, additional; domain order Thioesterase
- CGZ69_28900 (ATW51263.1): hypothetical protein
- CGZ69_28905 (ATW51264.1): LuxR family transcriptional regulator. predicted role: regulatory
- CGZ69_28910 (ATW51265.1): LuxR family transcriptional regulator. predicted role: regulatory
- CGZ69_28915 (ATW51266.1): LuxR family transcriptional regulator. predicted role: regulatory
- CGZ69_28920 (ATW52915.1): helix-turn-helix transcriptional regulator
- CGZ69_28925 (ATW51267.1): peptidyl-tRNA hydrolase
- CGZ69_28930 (ATW51268.1): hypothetical protein

References: doi:10.7164/antibiotics.42.577

This cluster makes 14-hydroxyisochainin (MIBiG BGC0002788).

Compounds
- 14-hydroxyisochainin: C33H54O11, 626.3666 Da; SMILES CCCC[C@@H]1[C@@H](C[C@@H](C[C@H](C[C@H](C[C@H](C[C@H](C([C@H](/C(=C\C=C\C=C\C=C\C=C\[C@@H]([C@@H](OC1=O)C)O)/C)O)O)O)O)O)O)O)O; bioactivity: antifungal; structure evidence: NMR; database ids pubchem:139589269, npatlas:NPA021328